OR2Z1 (olfactory receptor, family 2, subfamily Z, member 1)
Signalling relations curated in SPIKE. Organism: Homo sapiens.

- Member of: Olfactory receptors-F2 (family)